A human gene variant entry

[Variations]
  mutations; OmimVar: 152445

[Networks]
  Cornified envelope formation (nt06545)

[Diseases]
  Vohwinkel syndrome (H00714)

This variant is LOR mutation.
KEGG variant 4014v1, Homo sapiens
Type: Loss of function
Gene: LORICRIN  loricrin cornified envelope precursor protein

[References]
  Maestrini E et al. A molecular defect in loricrin, the major component of the cornified cell envelope, underlies Vohwinkel's syndrome. Nat Genet 13:70-7 (1996) PMID:8673107
